MNXR143114: Glycolipid 1,2-alpha-D-mannosyltransferase (uterus)

Reaction: 10 GDP + (alpha-D-Mannosyl)4-beta-D-mannosyl-diacetylchitobiosyldiphosphodolichol, human uterine homolog = 10 GDP-alpha-D-mannose + (alpha-D-mannosyl)3-beta-D-mannosyl-diacetylchitodiphosphodolichol, human uterine homolog
Not balanced or not checked.
Compounds:
- GDP (MNXM1103285; chebi:58189), C10H12N5O11P2, charge -3, SMILES NC1=NC2=C(N=CN2[C@@H]2O[C@H](COP(=O)([O-])OP(=O)([O-])[O-])[C@@H](O)[C@H]2O)C(=O)N1
- (alpha-D-Mannosyl)4-beta-D-mannosyl-diacetylchitobiosyldiphosphodolichol, human uterine homolog (MNXM7931; biggM:m4mpdol_U), C71H120N2O42P2, charge -2, SMILES CC(=O)N[C@H]1[C@H](O[C@H]2[C@H](O)[C@@H](NC(C)=O)[C@@H](OP(=O)([O-])OP(=O)([O-])OCCC(C)CC/C=C(/C)CC/C=C(\C)CC/C=C(\C)CCC=C(C)C)O[C@@H]2CO)O[C@H](CO)[C@@H](O[C@@H]2O[C@H](CO[C@H]3O[C@H](CO)[C@@H](O)[C@H](O)[C@@H]3O)[C@@H](O)[C@H](O[C@H]3O[C@H](CO)[C@@H](O)[C@H](O)[C@@H]3O[C@H]3O[C@H](CO)[C@@H](O)[C@H](O)[C@@H]3O[C@@H]3O[C@H](CO)[C@@H](O)[C@H](O)[C@@H]3O)[C@@H]2O)[C@@H]1O
- GDP-alpha-D-mannose (MNXM1104188; chebi:57527), C16H23N5O16P2, charge -2, SMILES NC1=NC2=C(N=CN2[C@@H]2O[C@H](COP(=O)([O-])OP(=O)([O-])O[C@H]3O[C@H](CO)[C@@H](O)[C@H](O)[C@@H]3O)[C@@H](O)[C@H]2O)C(=O)N1
- (alpha-D-mannosyl)3-beta-D-mannosyl-diacetylchitodiphosphodolichol, human uterine homolog (MNXM9446; biggM:m3mpdol_U)

The same reaction in each source database:
- BiGG G12MT2_U (Glycolipid 1,2-alpha-D-mannosyltransferase (uterus)): GDP C10H12N5O11P2 + H+ + 0.1 (alpha-D-Mannosyl)4-beta-D-mannosyl-diacetylchitobiosyldiphosphodolichol, human uterine homolog = GDP-D-mannose + 0.1 (alpha-D-mannosyl)3-beta-D-mannosyl-diacetylchitodiphosphodolichol, human uterine homolog
